Reaction: UDP-alpha-D-galactofuranose + n-Octyl-beta-D-Galf-(1->6)-beta-D-Galf <-> UDP + n-Octyl-beta-D-Galf-(1->5)-beta-D-Galf-(1->6)-beta-D-Galf (SABIO-RK)

Mycobacterium tuberculosis: galactofuranosylgalactofuranosylrhamnosyl-N-acetylglucosaminyl-diphospho-decaprenol beta-1,5/1,6-galactofuranosyltransferase (EC 2.4.1.288), glfT2 (O53585). Source: Expression, purification and characterisation of soluble GlfT and the identification of a novel galactofuranosyltransferase Rv3782 involved in priming GlfT-mediated galactan polymerisation in Mycobacterium tuberculosis (PMID 18248822).
  - n-Octyl-beta-D-Galf-(1->6)-beta-D-Galf + UDP-alpha-D-galactofuranose => UDP + n-Octyl-beta-D-Galf-(1->5)-beta-D-Galf-(1->6)-beta-D-Galf